RAPGEF4
Type: protein
Organism: Homo sapiens
Identifier: Q8WZA2
Protein name: Rap guanine nucleotide exchange factor 4

Targets:
1. RAPGEF4 up-regulates the quantity of ABCC8 by binding. PMID 21478675
2. RAPGEF4 up-regulates the quantity of RAP1A by binding. PMID 21478675
3. RAPGEF4 up-regulates the activity of RAP1A as a guanine nucleotide exchange factor. PMID 10777494
4. RAPGEF4 up-regulates the activity of RAP1B as a guanine nucleotide exchange factor. PMID 10777494
5. RAPGEF4 up-regulates the quantity of INS by relocalization. PMID 24843404